Pathway figure: Review on the importance of genotyping and phenotyping in fluoropyrimidine treatment
Paper: A review on the importance of genotyping and phenotyping in fluoropyrimidine treatment. Andrada-Larisa Deac, et al. Med Pharm Rep. 2020 Jul;93(3):223-230. PMC7418836, F1

Caption: Capecitabine and Tegafur are converted to 5-FU by thymidine-phosphorylase (TP) and CYP2A6. 1–5% of 5-FU is transformed into cytotoxic metabolites fluorodeoxyuridine-monophosphate (FdUMP), fluorodeoxyuridine-diphosphate (FdUDP), fluorodeoxyuridine triphosphate (FdUTP) and fluorouridine triphosphate (FUTP). 5-FU is directly transformed to fluoridine monophosphate (FUMP) by orotate phosphoribosyltransferase (OPRT), or indirectly through fluorouridine (FUR) by uridine phosphorylase (UP) and uridine kinase (UK). FUMP is then phosphorylated to fluorouridine diphosphate (FUDP), which is phosphorylated to fluorouridine triphosphate (FUTP). FUDP can also by converted to fluorodeoxyuridine diphosphate (FdUDP) by ribonucleotide reductase (RR). In an alternative activation pathway 5-FU is converted to fluorodeoxyuridine (FUDR) by thymidine phosphorylase. FUDR is the converted through thymidine phosphate in fluorodeoxyridine monophosphate (FdUMP), which is phosphorylated to fluorodeoxyuridine diphosphate (FdUDP), which is phosphorylated to fluorodeoxyuridine triphosphate (FdUTP). 80% of the 5-FU is catabolized by dihydropyrimidine dehydrogenase into the non-cytotoxic metabolites 5-fluoro-5,6-dihydrouracil (DHFU), which is then converted to fluoro-beta-ureidopropionate (FUPA) and fluoro-beta-alanine (FUBA), which are eliminated through urine.
